Thiamine biosynthetic bifunctional enzyme (THI6, UniProt P41835)

Organism: Saccharomyces cerevisiae S288C
EC: 2.5.1.3; 2.7.1.50

Reactions catalysed:
2-Methyl-4-amino-5-hydroxymethylpyrimidine diphosphate + Hydrogen Ion +  4-methyl-5-(2-phosphonooxyethyl)thiazole => Pyrophosphate + Thiamine monophosphate
4-methyl-5-(β-hydroxyethyl)thiazole + Adenosine triphosphate =>  4-methyl-5-(2-phosphonooxyethyl)thiazole + Hydrogen Ion + Adenosine diphosphate

Function:
Essential for thiamine biosynthesis. The kinase activity is involved in the salvage synthesis of TH-P from the thiazole.